# References for The Nickel/cobalt Transporter (NicO) Family (TC 2.A.113)

Marrero, J., G. Auling, O. Coto, and D.H. Nies. (2007). High-level resistance to cobalt and nickel but probably no transenvelope efflux: Metal resistance in the Cuban Serratia marcescens strain C-1. Microb Ecol 53: 123-133.
Protchenko, O., R. Rodriguez-Suarez, R. Androphy, H. Bussey, and C.C. Philpott. (2006). A screen for genes of heme uptake identifies the FLC family required for import of FAD into the endoplasmic reticulum. J. Biol. Chem. 281: 21445-21457.